MNXR129564: omega-amidase

Reaction: N-Methyl-glutaramate + methanol = methylamine + Methyl glutarate
Not balanced or not checked.
Compounds:
- N-Methyl-glutaramate (MNXM163861; sabiorkM:25093)
- methanol (MNXM729799; chebi:17790), CH4O, charge 0, SMILES [H]OC([H])([H])[H]
- methylamine (MNXM255; chebi:59338), CH6N, charge 1, SMILES [H]C([H])([H])[N+]([H])([H])[H]
- Methyl glutarate (MNXM738883; sabiorkM:25104), C7H12O4, charge 0, SMILES COC(=O)CCCC(=O)OC
EC numbers: 3.5.1.3 (omega-amidase)

The same reaction in each source database:
- SABIO-RK 10257: Methylamine + Methyl glutarate = Methanol + N-Methyl-glutaramate
